2-Methoxy-6-polyprenyl-phenols (cpd21886) in ModelSEED biochemistry

formula C12H15O2R, charge 0; SMILES *C/C(C)=C/Cc1cccc(OC)c1O

Synonyms: a 2-methoxy-6-(all-trans-polyprenyl)phenol

MetaCyc 2-Methoxy-6-polyprenyl-phenols

Formed in:
- S-Adenosyl-L-methionine + 3-Polyrenyl-benzene-1-2-diols <=> S-Adenosyl-homocysteine + H+ + 2-Methoxy-6-polyprenyl-phenols (rxn22480, EC 2.1.1.222)
Consumed in:
- NADPH + O2 + H+ + 2-Methoxy-6-polyprenyl-phenols <=> H2O + NADP + 2-Methoxy-6-Polyprenyl-14-Benzoquinols (rxn45345)